pax6b (ZFIN:ZDB-GENE-001031-1)
GO-CAM causal activity model. Organism: Danio rerio.

Annotated activities:
- pax6b has DNA-binding transcription factor activity, RNA polymerase II-specific [direct assay: PMID 18282108]
- pax6b acts causally upstream of or within pancreatic A cell differentiation [mutant phenotype: PMID 20177065]
- pax6b acts causally upstream of or within regulation of gene expression [genetic interaction: PMID 24528677]
- pax6b acts causally upstream of or within epithalamus development [genetic interaction: PMID 24528677]
- pax6b acts causally upstream of or within type B pancreatic cell differentiation [mutant phenotype: PMID 20177065]
- pax6b acts causally upstream of or within eye development [mutant phenotype: PMID 18282108]
- pax6b acts causally upstream of or within positive regulation of transcription by RNA polymerase II [direct assay: PMID 9831649]
- pax6b acts causally upstream of or within pancreatic epsilon cell differentiation [mutant phenotype: PMID 20177065]
- pax6b acts causally upstream of or within hindbrain development [mutant phenotype: PMID 17010333]
- pax6b acts causally upstream of or within cornea development in camera-type eye [mutant phenotype: PMID 25692557]
- pax6b acts causally upstream of or within lens morphogenesis in camera-type eye [mutant phenotype: PMID 20177065]
- pax6b acts causally upstream of or within pancreatic D cell differentiation [mutant phenotype: PMID 20177065]
- pax6b acts causally upstream of or within lens development in camera-type eye [mutant phenotype: PMID 17397257]
- pax6b acts causally upstream of or within anterior/posterior pattern specification [mutant phenotype: PMID 17010333]